RHEA:10304: acyl-[acyl-carrier-protein]--phospholipid O-acyltransferase

Enzyme classification: EC 2.3.1.40, acyl-[acyl-carrier-protein]--phospholipid O-acyltransferase
Equation: a 2-acyl-sn-glycero-3-phosphoethanolamine + a fatty acyl-[ACP] = a 1,2-diacyl-sn-glycero-3-phosphoethanolamine + holo-[ACP]
Left side:
- a 2-acyl-sn-glycero-3-phosphoethanolamine [2-acyl-sn-glycero-3-phosphoethanolamine zwitterion]: CHEBI:65213; formula C6H13NO7PR, charge 0; SMILES *C(=O)O[C@H](CO)COP(=O)([O-])OCC[NH3+]
- a fatty acyl-[ACP]: GENERIC:14125; reactive part O-(S-fatty acylpantetheine-4'-phosphoryl)-L-serine residue (CHEBI:138651)
Right side:
- a 1,2-diacyl-sn-glycero-3-phosphoethanolamine [1,2-diacyl-sn-glycero-3-phosphoethanolamine zwitterion]: CHEBI:64612; formula C7H12NO8PR2, charge 0; SMILES [1*]C(=O)OC[C@H](COP(=O)([O-])OCC[NH3+])OC([2*])=O
- holo-[ACP]: GENERIC:9685; reactive part O-(pantetheine-4'-phosphoryl)-L-serine residue (CHEBI:64479)
Reaction SMILES (left to right): *C(=O)O[C@H](CO)COP(=O)([O-])OCC[NH3+].*N[C@@H](COP(=O)([O-])OCC(C)(C)[C@@H](O)C(=O)NCCC(=O)NCCSC(*)=O)C(*)=O>>[1*]C(=O)OC[C@H](COP(=O)([O-])OCC[NH3+])OC([2*])=O.*N[C@@H](COP(=O)([O-])OCC(C)(C)[C@@H](O)C(=O)NCCC(=O)NCCS)C(*)=O
Status: approved, chemically balanced.
Gene Ontology function: GO:0008779 acyl-[acyl-carrier-protein]-phospholipid O-acyltransferase activity
Cross-references: EcoCyc ACYLGPEACYLTRANS-RXN; MetaCyc ACYLGPEACYLTRANS-RXN; KEGG R04864

Enzymes curated in Swiss-Prot (56 proteins, 56 organisms):
- Citrobacter koseri (strain ATCC BAA-895 / CDC 4225-83 / SGSC4696): aas, Bifunctional protein Aas (A8AP56; by sequence model)
- Cronobacter sakazakii (strain ATCC BAA-894) (Enterobacter sakazakii): aas, Bifunctional protein Aas (A7MR36; by sequence model)
- Enterobacter sp. (strain 638): aas, Bifunctional protein Aas (A4WE11; by sequence model)
- Erwinia tasmaniensis (strain DSM 17950 / CFBP 7177 / CIP 109463 / NCPPB 4357 / Et1/99): aas, Bifunctional protein Aas (B2VFS7; by sequence model)
- Escherichia coli (strain 55989 / EAEC): aas, Bifunctional protein Aas (B7LF13; by sequence model)
- Escherichia coli (strain ATCC 8739 / DSM 1576 / NBRC 3972 / NCIMB 8545 / WDCM 00012 / Crooks): aas, Bifunctional protein Aas (B1IU08; by sequence model)
- Escherichia coli (strain K12 / DH10B): aas, Bifunctional protein Aas (B1XDP2; by sequence model)
- Escherichia coli (strain K12 / MC4100 / BW2952): aas, Bifunctional protein Aas (C4ZZY9; by sequence model)
- Escherichia coli (strain K12): aas, Bifunctional protein Aas (P31119; by sequence model)
- Escherichia coli (strain SE11): aas, Bifunctional protein Aas (B6I6W1; by sequence model)
- Escherichia coli (strain SMS-3-5 / SECEC): aas, Bifunctional protein Aas (B1LR34; by sequence model)
- Escherichia coli (strain UTI89 / UPEC): aas, Bifunctional protein Aas (Q1R7H5; by sequence model)
- Escherichia coli O127:H6 (strain E2348/69 / EPEC): aas, Bifunctional protein Aas (B7UHQ4; by sequence model)
- Escherichia coli O139:H28 (strain E24377A / ETEC): aas, Bifunctional protein Aas (A7ZQU2; by sequence model)
- Escherichia coli O157:H7: aas, Bifunctional protein Aas (Q8X6J8; by sequence model)
- Escherichia coli O157:H7 (strain EC4115 / EHEC): aas, Bifunctional protein Aas (B5Z4F4; by sequence model)
- Escherichia coli O17:K52:H18 (strain UMN026 / ExPEC): aas, Bifunctional protein Aas (B7N768; by sequence model)
- Escherichia coli O1:K1 / APEC: aas, Bifunctional protein Aas (A1AF47; by sequence model)
- Escherichia coli O45:K1 (strain S88 / ExPEC): aas, Bifunctional protein Aas (B7MLI2; by sequence model)
- Escherichia coli O6:H1 (strain CFT073 / ATCC 700928 / UPEC): aas, Bifunctional protein Aas (Q8FEA6; by sequence model)
- Escherichia coli O6:K15:H31 (strain 536 / UPEC): aas, Bifunctional protein Aas (Q0TDZ6; by sequence model)
- Escherichia coli O7:K1 (strain IAI39 / ExPEC): aas, Bifunctional protein Aas (B7NVY2; by sequence model)
- Escherichia coli O9:H4 (strain HS): aas, Bifunctional protein Aas (A8A3X0; by sequence model)
- Escherichia fergusonii (strain ATCC 35469 / DSM 13698 / CCUG 18766 / IAM 14443 / JCM 21226 / LMG 7866 / NBRC 102419 / NCTC 12128 / CDC 0568-73): aas, Bifunctional protein Aas (B7LNJ2; by sequence model)
- Klebsiella pneumoniae subsp. pneumoniae (strain ATCC 700721 / MGH 78578): aas, Bifunctional protein Aas (A6TDH2; by sequence model)
- Klebsiella variicola (strain 342) (Klebsiella pneumoniae): aas, Bifunctional protein Aas (B5XUP2; by sequence model)
- Pectobacterium atrosepticum (strain SCRI 1043 / ATCC BAA-672) (Erwinia carotovora subsp. atroseptica): aas, Bifunctional protein Aas (Q6D107; by sequence model)
- Pectobacterium carotovorum subsp. carotovorum (strain PC1): aas, Bifunctional protein Aas (C6DE43; by sequence model)
- Photorhabdus laumondii subsp. laumondii (strain DSM 15139 / CIP 105565 / TT01) (Photorhabdus luminescens subsp. laumondii): aas, Bifunctional protein Aas (Q7N7A9; by sequence model)
- Salmonella agona (strain SL483): aas, Bifunctional protein Aas (B5F4V4; by sequence model)
- Salmonella choleraesuis (strain SC-B67): aas, Bifunctional protein Aas (Q57KA7; by sequence model)
- Salmonella dublin (strain CT_02021853): aas, Bifunctional protein Aas (B5FUB9; by sequence model)
- Salmonella enteritidis PT4 (strain P125109): aas, Bifunctional protein Aas (B5QWU2; by sequence model)
- Salmonella gallinarum (strain 287/91 / NCTC 13346): aas, Bifunctional protein Aas (B5RDY6; by sequence model)
- Salmonella heidelberg (strain SL476): aas, Bifunctional protein Aas (B4TGR5; by sequence model)
- Salmonella newport (strain SL254): aas, Bifunctional protein Aas (B4T503; by sequence model)
- Salmonella paratyphi A (strain AKU_12601): aas, Bifunctional protein Aas (B5BFH6; by sequence model)
- Salmonella paratyphi A (strain ATCC 9150 / SARB42): aas, Bifunctional protein Aas (Q5PEN7; by sequence model)
- Salmonella paratyphi B (strain ATCC BAA-1250 / SPB7): aas, Bifunctional protein Aas (A9N3H8; by sequence model)
- Salmonella paratyphi C (strain RKS4594): aas, Bifunctional protein Aas (C0PXJ8; by sequence model)
- Salmonella schwarzengrund (strain CVM19633): aas, Bifunctional protein Aas (B4TUM9; by sequence model)
- Salmonella typhi: aas, Bifunctional protein Aas (Q8Z406; by sequence model)
- Salmonella typhimurium (strain LT2 / SGSC1412 / ATCC 700720): aas, Bifunctional protein Aas (Q8ZMA4; by sequence model)
- Shigella boydii serotype 18 (strain CDC 3083-94 / BS512): aas, Bifunctional protein Aas (B2TYQ5; by sequence model)
- Shigella flexneri: aas, Bifunctional protein Aas (Q83JV7; by sequence model)
- Shigella flexneri serotype 5b (strain 8401): aas, Bifunctional protein Aas (Q0T128; by sequence model)
- Shigella sonnei (strain Ss046): aas, Bifunctional protein Aas (Q3YY21; by sequence model)
- Yersinia enterocolitica serotype O:8 / biotype 1B (strain NCTC 13174 / 8081): aas, Bifunctional protein Aas (A1JPF0; by sequence model)
- Yersinia pestis: aas, Bifunctional protein Aas (Q74RZ6; by sequence model)
- Yersinia pestis (strain Pestoides F): aas, Bifunctional protein Aas (A4TLD3; by sequence model)
- Yersinia pestis bv. Antiqua (strain Angola): aas, Bifunctional protein Aas (A9R2S1; by sequence model)
- Yersinia pestis bv. Antiqua (strain Antiqua): aas, Bifunctional protein Aas (Q1CAS8; by sequence model)
- Yersinia pseudotuberculosis serotype I (strain IP32953): aas, Bifunctional protein Aas (Q667F1; by sequence model)
- Yersinia pseudotuberculosis serotype IB (strain PB1/+): aas, Bifunctional protein Aas (B2JZ75; by sequence model)
- Yersinia pseudotuberculosis serotype O:1b (strain IP 31758): aas, Bifunctional protein Aas (A7FFD1; by sequence model)
- Yersinia pseudotuberculosis serotype O:3 (strain YPIII): aas, Bifunctional protein Aas (B1JQC1; by sequence model)

Literature: PMID:4902888
